The Cytoadherence-linked Asexual Protein 3.2 of Plasmodium falciparum (Clag3) Family (TC 1.A.91)
============================================================

Transporter Classification Database family. Class 1: Channels/Pores; subclass 1.A: α-Type Channels.

Erythrocytes infected with malaria parasites have increased permeability to ions and nutrients as mediated by the plasmodial surface anion channel (PSAC), recently linked to parasite Cytoadherence-linked asexual protein 3.2 (CLAG3.2) gene. Although the CLAG3.2-encoded protein is integral to the host membrane, its contribution to solute transport was unclear because it lacks conventional transmembrane domains and does not have homology to ion channel proteins in other organisms. Sharma et al. 2015 identified a probable CLAG3.2 transmembrane domain adjacent to a variant extracellular motif. Helical wheel analysis revealed strict segregation of polar and hydrophobic residues to opposite faces of a predicted α-helical transmembrane segment, suggesting that the domain lines a water-filled pore. A single CLAG3.2 mutation (A1210T) in a leupeptin-resistant PSAC mutant fell within this transmembrane domain and may affect pore structure. Allelic exchange transfection and site-directed mutagenesis revealed that this mutation alters solute selectivity in the channel. The A1210T mutation also reduces blocking affinity of PSAC inhibitors that bind at opposite channel faces, consistent with global changes in channel structure. Transfected parasites carrying this mutation survived leupeptin challenge significantly better than a transfection control. Thus, the A1210T mutation contributes directly to both altered PSAC activity and leupeptin resistance. These findings reveal the molecular basis of a novel antimalarial drug resistance mechanism, provide a framework for determining the channel's composition and structure, and should guide development of therapies targeting PSAC. Plasmodium transporters have been reviewed (Staines et al. 2017).

Malaria parasites use the RhopH complex for erythrocyte invasion and channel-mediated nutrient uptake. Member proteins are unique to Plasmodium spp. Schureck et al. 2021 showed that RhopH is synthesized as a soluble complex of CLAG3, RhopH2, and RhopH3 with 1:1:1 stoichiometry. After transfer to a new host cell, the complex crosses a vacuolar membrane surrounding the intracellular parasite and becomes integral to the erythrocyte membrane through a PTEX translocon-dependent process. A 2.9 Å single-particle cryo-EM structure of the trafficking complex, revealed that CLAG3 interacts with the other subunits over large surface areas. This soluble complex is tightly assembled with extensive disulfide bonding and predicted transmembrane helices shielded. Schureck et al. 2021 proposed that the large protein complex is stabilized for trafficking but poised for host membrane insertiond through large-scale rearrangements, paralleling smaller two-state pore-forming proteins in other organisms.

An overview of the subcellular localisation, function, predicted essentiality, and human orthologs of 197 P. falciparum transporters for the fast identification of essential parasite transporters without human orthologs that may be promising novel targets for therapeutic development have been tabulated (Wunderlich 2022). Many of these candidates localise to the apicoplast, the mitochondrion, or the digestive vacuole, which are known to be druggable”.

The generalized reaction catalyzed by the PSAC is:

Solutes (out) ↔ Solutes (in).